iECED1_1282: Cysteine Metabolism
Organism: Escherichia coli ED1a
14 reactions and 25 genes.

- Cys Gly + H2O => L-Cysteine + Glycine in the cytosol. Alanyl aminopeptidase (cys-gly) (EC 3.4.11.2, 3.4.13.18, 3.4.11.23, 3.4.11.1, 3.4.13.-), encoded by pepD [ECED1_0271] or pepN [ECED1_0962] or pepA [ECED1_5113] or pepB [ECED1_2954].
- L-Cysteine + H2O => Hydrogen sulfide + Ammonium + Pyruvate in the cytosol. Cysteine Desulfhydrase (EC 4.4.1.28, 4.4.1.8, 4.4.1.1), encoded by tnaA [ECED1_4399] or metC [ECED1_3658].
- O-Acetyl-L-serine + Hydrogen sulfide => Acetate + L-Cysteine + H+ in the cytosol. Cysteine synthase (EC 2.5.1.47, 2.5.1.65), encoded by cysK [ECED1_2858] or cysM [ECED1_2864].
- D-Cysteine + H2O => Hydrogen sulfide + Ammonium + Pyruvate in the cytosol. D-cysteine desulfhydrase (EC 4.4.1.15), encoded by yedO [ECED1_2184].
- 3-Sulfino-L-alanine + 2 H+ => L-Alanine + Sulfur dioxide in the cytosol. L-cysteine sulfinic acid desulfurase (EC 4.1.1.12, 4.4.1.1), encoded by csdA [ECED1_3264].
- Hydrogen cyanide + Mercaptopyruvate => H+ + Pyruvate + Thiocyanate in the cytosol. 3-mercaptopyruvate sulfurtransferase (EC 2.8.1.2), encoded by sseA [ECED1_2952].
- ATP + GTP + H2O + Sulfate => Adenosine 5'-phosphosulfate + GDP + Phosphate + Diphosphate in the cytosol. Sulfate adenyltransferase (EC 2.7.7.4), encoded by cysN [ECED1_3207] and cysD [ECED1_3208].
- Adenosine 5'-phosphosulfate + ATP => ADP + H+ + 3'-Phosphoadenylyl sulfate in the cytosol. Adenylyl-sulfate kinase (EC 2.7.1.25), encoded by cysC [ECED1_3206].
- 3'-Phosphoadenylyl sulfate + Reduced thioredoxin => 2 H+ + Adenosine 3',5'-bisphosphate + Sulfite + Oxidized thioredoxin in the cytosol. Phosphoadenylyl-sulfate reductase (thioredoxin) (EC 1.8.4.8), encoded by (cysH [ECED1_3211] and trxC [ECED1_3014]) or (cysH [ECED1_3211] and trxA [ECED1_4466]).
- H2O + Adenosine 3',5'-bisphosphate => AMP + Phosphate in the cytosol. 3',5'-bisphosphate nucleotidase (EC 3.1.3.7, 3.1.3.97), encoded by cysQ [ECED1_5073].
- 5 H+ + 3 Nicotinamide adenine dinucleotide phosphate - reduced + Sulfite => 3 H2O + Hydrogen sulfide + 3 Nicotinamide adenine dinucleotide phosphate in the cytosol. Sulfite reductase (NADPH2) (EC 1.8.1.2), encoded by cysI [ECED1_3212] and cysJ [ECED1_3213].
- Glutaredoxin (reduced) + 3'-Phosphoadenylyl sulfate => Glutaredoxin (oxidized) + 2 H+ + Adenosine 3',5'-bisphosphate + Sulfite in the cytosol. Phosphoadenylyl-sulfate reductase (glutaredoxin) (EC 1.8.4.8), encoded by (cysH [ECED1_3211] and grxA [ECED1_0813]) or (cysH [ECED1_3211] and grxB [ECED1_1208]) or (cysH [ECED1_3211] and ydhD [ECED1_1853]) or (cysH [ECED1_3211] and grxC [ECED1_4296]).
- Acetyl-CoA + L-Serine <=> O-Acetyl-L-serine + Coenzyme A in the cytosol. Serine O-acetyltransferase (EC 2.3.1.30), encoded by cysE [ECED1_4293].
- 2 Reduced glutathione + S-Sulfo-L-cysteine => L-Cysteine + Oxidized glutathione + H+ + Sulfite in the cytosol. S-sulfo-L-cysteine sulfite lyase, no gene assigned.

Genes: cysC, pepD, pepN, pepA, pepB, cysQ, yedO, tnaA, metC, cysK, cysM, csdA, sseA, cysH, trxC, trxA, grxA, grxB, ydhD, grxC, cysN, cysD, cysE, cysI, cysJ